# Mp1-p14 scaffolding complex
Organism: Mus musculus
Source: CORUM 5.0

Subunits:
- Lamtor2
- Lamtor3